MNXR186872: reaction in the MetaNetX namespace

Reaction: urate + a reduced two electron carrier + O2 = Acceptor + H2O
Not balanced or not checked.
Compounds:
- urate (MNXM1105965; chebi:17775), C5H4N4O3, charge 0, SMILES O=C1NC(=O)C2=C(N1)NC(=O)N2
- a reduced two electron carrier (MNXM36; metacycM:Donor-H2), H4*, charge 0, SMILES [H][*]([H])([H])[H]
- O2 (MNXM735438; chebi:15379), O2, charge 0, SMILES O=O
- Acceptor (MNXM8975; keggC:C00028)
- H2O (WATER; mnx:WATER), H2O, charge 0, SMILES [H]O[H]

The same reaction in each source database:
- ModelSEED rxn46430: O2 + Urate + Donor-H2 = H2O + Acceptor
